Organism: Rhodobacter capsulatus (strain ATCC BAA-309 / NBRC 16581 / SB1003)

Member: Transketolase, gene tktA (RCAP_rcc02146), UniProt D5AV94, EC 2.2.1.1
  D-sedoheptulose 7-phosphate + D-glyceraldehyde 3-phosphate = aldehydo-D-ribose 5-phosphate + D-xylulose 5-phosphate [RHEA:10508]
  Cofactors: Mg(2+), Ca(2+), Mn(2+), Co(2+), thiamine diphosphate
  Function: Catalyzes the transfer of a two-carbon ketol group from a ketose donor to an aldose acceptor, via a covalent intermediate with the cofactor thiamine pyrophosphate (By similarity). Thus, catalyzes the reversible transfer of a two-carbon ketol group from sedoheptulose-7-phosphate to glyceraldehyde-3-phosphate, producing xylulose-5-phosphate and ribose-5-phosphate (By similarity).
  Evidence for the pathway: curator inference

Pathway: Calvin cycle (carbohydrate biosynthesis) in Rhodobacter capsulatus (strain ATCC BAA-309 / NBRC 16581 / SB1003).
